L-isoleucine biosynthesis in Burkholderia pseudomallei (strain 1710b)

Class: Amino-acid biosynthesis

Sub-pathway: L-isoleucine from 2-oxobutanoate
Step 2 of 4: Ketol-acid reductoisomerase (NADP(+)), gene ilvC (BURPS1710b_1421), UniProt Q3JUC2, EC 1.1.1.86
  (2R)-2,3-dihydroxy-3-methylbutanoate + NADP(+) = (2S)-2-acetolactate + NADPH + H(+) [RHEA:22068]
  (2R,3R)-2,3-dihydroxy-3-methylpentanoate + NADP(+) = (S)-2-ethyl-2-hydroxy-3-oxobutanoate + NADPH + H(+) [RHEA:13493]
  Cofactors: Mg(2+)
  Evidence for the pathway: by sequence model
Step 3 of 4: Dihydroxy-acid dehydratase, gene ilvD (BURPS1710b_1180), UniProt Q3JV12, EC 4.2.1.9
  (2R)-2,3-dihydroxy-3-methylbutanoate => 3-methyl-2-oxobutanoate + H2O [RHEA:24809]
  (2R,3R)-2,3-dihydroxy-3-methylpentanoate => (S)-3-methyl-2-oxopentanoate + H2O [RHEA:27694]
  Cofactors: [2Fe-2S] cluster, Mg(2+)
  Function: Functions in the biosynthesis of branched-chain amino acids. Catalyzes the dehydration of (2R,3R)-2,3-dihydroxy-3-methylpentanoate (2,3-dihydroxy-3-methylvalerate) into 2-oxo-3-methylpentanoate (2-oxo-3-methylvalerate) and of (2R)-2,3-dihydroxy-3-methylbutanoate (2,3-dihydroxyisovalerate) into 2-oxo-3-methylbutanoate (2-oxoisovalerate), the penultimate precursor to L-isoleucine and L-valine, respectively.
  Evidence for the pathway: by sequence model
